Nitrogen Compounds
organism not stated, Comparative Toxicogenomics Database, MeSH D017672

Interactions in context:
- Nitrogen Compounds analog binds to and results in decreased activity of MMP1 protein (PMID 16522091)
- Nitrogen Compounds analog binds to and results in decreased activity of MMP3 protein (PMID 16522091)
